Compound: Dihydrostreptomycin 3'alpha-phosphate
KEGG compound C04382

## Properties
- Formula: C21H42N7O15P
- Exact mass: 663.2477
- Mol weight: 663.5698

## Cross-references
- PubChem: 7023
- ChEBI: 28703
- NIKKAJI: J2.750.353E
